Relations of Homo sapiens SNTG2-AS1 in Comparative Toxicogenomics Database, through Pathway Commons

SNTG2-AS1 is affected by acrylamide [PMID 32763439].